PRKCB, protein kinase C, beta (Homo sapiens)
============================================

Lipid-related gene in the LIPID MAPS Proteome Database (LMP002174). Gene ID 5579. UniProt P05771.

Synonyms: PKC-beta; PKCB; PRKCB1; PRKCB2
Map Location: 16p11.2
EC Number: 2.7.11.13
Summary: Protein kinase C (PKC) is a family of serine- and threonine-specific protein kinases that can be activated by calcium and second messenger diacylglycerol. PKC family members phosphorylate a wide variety of protein targets and are known to be involved in diverse cellular signaling pathways. PKC family members also serve as major receptors for phorbol esters, a class of tumor promoters. Each member of the PKC family has a specific expression profile and is believed to play a distinct role in cells. The protein encoded by this gene is one of the PKC family members. This protein kinase has been reported to be involved in many different cellular functions, such as B cell activation, apoptosis induction, endothelial cell proliferation, and intestinal sugar absorption. Studies in mice also suggest that this kinase may also regulate neuronal functions and correlate fear-induced conflict behavior after stress. Alternatively spliced transcript variants encoding distinct isoforms have been reported. [provided by RefSeq, Jul 2008]
Catalytic Activity: ATP + a protein = ADP + a phosphoprotein.
Cofactor: Name=Ca(2+); Xref=ChEBI
Enzyme Regulation: Classical (or conventional) PKCs (PRKCA, PRKCB and PRKCG) are activated by calcium and diacylglycerol (DAG) in the presence of phosphatidylserine. Three specific sites; Thr-500 (activation loop of the kinase domain), Thr-642 (turn motif) and Ser-661 (hydrophobic region), need to be phosphorylated for its full activation. Specifically inhibited by enzastaurin (LY317615).
Function: Calcium-activated, phospholipid- and diacylglycerol (DAG)-dependent serine/threonine-protein kinase involved in various cellular processes such as regulation of the B-cell receptor (BCR) signalosome, oxidative stress-induced apoptosis, androgen receptor-dependent transcription regulation, insulin signaling and endothelial cells proliferation. Plays a key role in B-cell activation by regulating BCR-induced NF-kappa-B activation. Mediates the activation of the canonical NF-kappa-B pathway (NFKB1) by direct phosphorylation of CARD11/CARMA1 at 'Ser-559', 'Ser-644' and 'Ser-652'. Phosphorylation induces CARD11/CARMA1 association with lipid rafts and recruitment of the BCL10-MALT1 complex as well as MAP3K7/TAK1, which then activates IKK complex, resulting in nuclear translocation and activation of NFKB1. Plays a direct role in the negative feedback regulation of the BCR signaling, by down-modulating BTK function via direct phosphorylation of BTK at 'Ser-180', which results in the alteration of BTK plasma membrane localization and in turn inhibition of BTK activity. Involved in apoptosis following oxidative damage: in case of oxidative conditions, specifically phosphorylates 'Ser-36' of isoform p66Shc of SHC1, leading to mitochondrial accumulation of p66Shc, where p66Shc acts as a reactive oxygen species producer. Acts as a coactivator of androgen receptor (ANDR)-dependent transcription, by being recruited to ANDR target genes and specifically mediating phosphorylation of 'Thr-6' of histone H3 (H3T6ph), a specific tag for epigenetic transcriptional activation that prevents demethylation of histone H3 'Lys-4' (H3K4me) by LSD1/KDM1A. In insulin signaling, may function downstream of IRS1 in muscle cells and mediate insulin-dependent DNA synthesis through the RAF1- MAPK/ERK signaling cascade. May participate in the regulation of glucose transport in adipocytes by negatively modulating the insulin-stimulated translocation of the glucose transporter SLC2A4/GLUT4. Under high glucose in pancreatic beta-cells, is probably involved in the inhibition of the insulin gene transcription, via regulation of MYC expression. In endothelial cells, activation of PRKCB induces increased phosphorylation of RB1, increased VEGFA-induced cell proliferation, and inhibits PI3K/AKT-dependent nitric oxide synthase (NOS3/eNOS) regulation by insulin, which causes endothelial dysfunction. Also involved in triglyceride homeostasis (By similarity). Phosphorylates ATF2 which promotes cooperation between ATF2 and JUN, activating transcription. {ECO
Ptm: Phosphorylation on Thr-500 within the activation loop renders it competent to autophosphorylate. Subsequent autophosphorylation of Thr-642 maintains catalytic competence, and autophosphorylation on Ser-661 appears to release the kinase into the cytosol. Autophosphorylation on other sites i.e. in the N-terminal and hinge regions have no effect on enzyme activity. Phosphorylation at Tyr-662 by SYK induces binding with GRB2 and contributes to the activation of MAPK/ERK signaling cascade (By similarity).
Similarity: Belongs to the protein kinase superfamily. AGC Ser/Thr protein kinase family. PKC subfamily.
Similarity: Contains 1 AGC-kinase C-terminal domain.
Similarity: Contains 1 C2 domain. {ECO
Similarity: Contains 1 protein kinase domain.
Similarity: Contains 2 phorbol-ester/DAG-type zinc fingers.
Subcellular Location: Cytoplasm . Nucleus {ECO
Subunit: Interacts with PDK1 (By similarity). Interacts in vitro with PRKCBP1. Interacts with PHLPP1 and PHLPP2; both proteins mediate its dephosphorylation. Interacts with KDM1A/LSD1, PKN1 and ANDR. {ECO
KEGG pathways: Inflammatory mediator regulation of TRP channels; Oxytocin signaling pathway; Thyroid hormone signaling pathway
GO function: androgen receptor binding (IDA); ATP binding (IEA); calcium channel regulator activity (IEA); chromatin binding (IDA); histone binding (IDA); histone kinase activity (H3-T6 specific) (IDA); ligand-dependent nuclear receptor transcription coactivator activity (IMP); protein kinase C activity (TAS); protein kinase C binding (IPI); protein serine/threonine kinase activity (TAS); zinc ion binding (IEA)
GO process: apoptotic process (IEA); B cell activation (ISS); B cell receptor signaling pathway (ISS); blood coagulation (TAS); calcium ion transport (IEA); cellular calcium ion homeostasis (IEA); cellular response to carbohydrate stimulus (IEA); histone H3-T6 phosphorylation (IDA); intracellular signal transduction (IEA); lipoprotein transport (TAS); negative regulation of glucose transport (ISS); negative regulation of insulin receptor signaling pathway (ISS); platelet activation (TAS); positive regulation of angiogenesis (ISS); positive regulation of B cell receptor signaling pathway (ISS); positive regulation of I-kappaB kinase/NF-kappaB signaling (ISS); positive regulation of NF-kappaB transcription factor activity (ISS); positive regulation of vascular endothelial growth factor receptor signaling pathway (ISS); protein phosphorylation (TAS); regulation of transcription from RNA polymerase II promoter (IMP); signal transduction (NAS); synaptic transmission (TAS); transcription, DNA-templated (IEA)
GO component: cytoplasm (IDA); cytosol (TAS); extracellular vesicular exosome (IDA); nucleus (IDA); plasma membrane (IDA)
Domains: AGC-kinase, C-terminal; C2 domain; Diacylglycerol/phorbol-ester binding; Protein kinase C, alpha/beta/gamma types; Protein kinase C-like, phorbol ester/diacylglycerol-binding domain; Protein kinase domain; Protein kinase, ATP binding site; Protein kinase, C-terminal; Protein kinase-like domain; Serine/threonine-protein kinase, active site; Serine/threonine/dual specificity protein kinase, catalytic domain